Regulon: azlB regulon
Organism: Bacillus subtilis subsp. subtilis str. 168
Source: Abasy Atlas
Regulator gene: BSU26720, transcriptional repressor of the azlBCD operon

Repressed targets (5):
- azlC (BSU26710), branched-chain amino acid transport protein AzlC: weak evidence
- azlB (BSU26720), transcriptional regulator AzlB: weak evidence
- yrdK (BSU26680), hypothetical protein: weak evidence
- brnQ (BSU26690), branched-chain amino acid transport system carrier protein BrnQ: weak evidence
- azlD (BSU26700), branched-chain amino acid transport protein AzlD: weak evidence
